TSR1 (Homo sapiens): relations recorded in Comparative Toxicogenomics Database
Pathway Commons computed the links between genes from records about chemicals. Many just mean that two genes share a chemical or a treatment in the cited papers.

TSR1 has its expression controlled by FGF2 [PMID 37664457].
TSR1 has its state changed by OGA.
TSR1 is affected by (-)-epigallocatechin 3-gallate [PMID 22079256]; 17beta-estradiol [PMID 31614463, 32622090]; 4-phenylbutyric acid [PMID 14583596]; 5-fluorouracil [PMID 16510598]; Arsenic [PMID 25304211]; Resveratrol [PMID 23557933]; aflatoxin B1 [PMID 19770486, 22100608, 27153756]; all-trans-retinoic acid [PMID 16054129, 21934132, 23724009]; alpha phellandrene [PMID 25075043]; benzo[a]pyrene [PMID 27901495]; bisphenol A [PMID 20678512, 29275510, 35041872, 37567409]; chromium(6+) [PMID 30690063]; cyclosporin A [PMID 20106945, 25562108]; cylindrospermopsin [PMID 24921660]; dexamethasone [PMID 12782123]; doxorubicin [PMID 29803840]; enzyme inhibitor [PMID 23301498]; ethyl methanesulfonate [PMID 23649840]; formaldehyde [PMID 23649840]; ivermectin [PMID 32959892]; methyl methanesulfonate [PMID 23649840]; nickel atom [PMID 24768652, 25583101]; perfluorooctanoic acid [PMID 26879310]; potassium chromate [PMID 22079256, 22714537]; ribonucleotide.
TSR1 is affected by silicon dioxide [PMID 25895662]; sodium arsenite [PMID 30528433]; sunitinib [PMID 31533062]; urethane [PMID 28818685]; valproic acid [PMID 23179753, 25979313]; zinc sulfate [PMID 19013360].